MNXR96723: Citrate transport via acetate antiport

Reaction: citrate (MNXM1107752) [side 1] + acetate (MNXM26) [side 2] = citrate (MNXM1107752) [side 2] + acetate (MNXM26) [side 1]
Mass and charge balanced. Transport between compartments.
Compounds:
- citrate (MNXM1107752; chebi:16947), C6H5O7, charge -3, SMILES O=C([O-])CC(O)(CC(=O)[O-])C(=O)[O-]
- acetate (MNXM26; chebi:30089), C2H3O2, charge -1, SMILES CC(=O)[O-]

The same reaction in each source database:
- BiGG CITACt (Citrate transport via acetate antiport): Citrate [cytosol] + Acetate [extracellular] = Acetate [cytosol] + Citrate [extracellular]
